A compound

Properties:
Formula: H2CO3(CH2)n

Reactions:
Fatty acid + Oxygen + 2 Reduced rubredoxin + 2 H+ <=> this compound + 2 Oxidized rubredoxin + H2O (R01347, EC 1.14.15.3)
Fatty acid + Oxygen + [Reduced NADPH---hemoprotein reductase] <=> this compound + [Oxidized NADPH---hemoprotein reductase] + H2O (R01348, EC 1.14.14.177, 1.14.14.80)

Pathways:
Fatty acid degradation (map00071)

This compound is omega-Hydroxy fatty acid.
KEGG compound C03547

Cross-references:
PubChem: 6350
ChEBI: 10615
